Equation: formononetin + UDP-alpha-D-glucose = ononin + UDP
Left side:
- formononetin [formononetin(1−)]: CHEBI:77688; formula C16H11O4, charge -1; SMILES COc1ccc(-c2coc3cc([O-])ccc3c2=O)cc1
- UDP-alpha-D-glucose [UDP-α-D-glucose(2−)]: CHEBI:58885; formula C15H22N2O17P2, charge -2; SMILES O=c1ccn([C@@H]2O[C@H](COP(=O)([O-])OP(=O)([O-])O[C@H]3O[C@H](CO)[C@@H](O)[C@H](O)[C@H]3O)[C@@H](O)[C@H]2O)c(=O)[nH]1
Right side:
- ononin: CHEBI:7775; formula C22H22O9, charge 0; SMILES COc1ccc(-c2coc3cc(O[C@@H]4O[C@H](CO)[C@@H](O)[C@H](O)[C@H]4O)ccc3c2=O)cc1
- UDP [UDP(3−)]: CHEBI:58223; formula C9H11N2O12P2, charge -3; SMILES O=c1ccn([C@@H]2O[C@H](COP(=O)([O-])OP(=O)([O-])[O-])[C@@H](O)[C@H]2O)c(=O)[nH]1
Reaction SMILES (left to right): COC1=CC=C(/C2=C/OC3=CC([O-])=CC=C3C2=O)C=C1.O=C1C=CN([C@@H]2O[C@H](COP(=O)([O-])OP(=O)([O-])O[C@H]3O[C@H](CO)[C@@H](O)[C@H](O)[C@H]3O)[C@@H](O)[C@H]2O)C(=O)N1>>COC1=CC=C(/C2=C/OC3=CC(O[C@@H]4O[C@H](CO)[C@@H](O)[C@H](O)[C@H]4O)=CC=C3C2=O)C=C1.O=C1C=CN([C@@H]2O[C@H](COP(=O)([O-])OP(=O)([O-])[O-])[C@@H](O)[C@H]2O)C(=O)N1
Status: approved, chemically balanced.
Specific form of: a 7-hydroxyisoflavone + UDP-alpha-D-glucose = a 7-hydroxyisoflavone 7-O-beta-D-glucoside + UDP + H(+) (RHEA:56344)

Enzymes curated in Swiss-Prot (2 proteins, 2 organisms):
- Homo sapiens (Human): UGT3A2 (Q3SY77; experimental; PMID:21088224)
- Mus musculus (Mouse): Ugt3a2 (Q8JZZ0; by similarity)

Literature: PMID:6458246

Enzyme classification: EC 2.4.1.170, isoflavone 7-O-glucosyltransferase
Gene Ontology function: GO:0050004 isoflavone 7-O-glucosyltransferase activity
Cross-references: MetaCyc RXN-4761; KEGG R07729
Rhea entry RHEA:17497.
